Curated chemical-gene interactions, Comparative Toxicogenomics Database
Organism: Mus musculus

The compound results in increased cleavage of protein:
- Parp1 (PMID 11035063)

Interactions in context:
- the compound inhibits the reaction [[INS1 protein co-treated with PRL protein] results in increased expression of CSN2 mRNA] (PMID 7648427)
- the compound inhibits the reaction [Quercetin results in increased expression of HMOX1 protein] (PMID 16171798)
- the compound inhibits the reaction [sodium arsenite results in increased phosphorylation of JUN protein] (PMID 11035063)
- the compound inhibits the reaction [sodium arsenite results in increased phosphorylation of MAPK1 protein] (PMID 11035063)
- the compound inhibits the reaction [sodium arsenite results in increased phosphorylation of MAPK3 protein] (PMID 11035063)
- the compound inhibits the reaction [Platelet Activating Factor results in increased degradation of NFKBIA protein] (PMID 10921504)

Effects on cell and tissue processes:
- the compound results in increased apoptotic process, in NIH 3T3 Cells (PMID 8844727)

Compound: herbimycin (MeSH C020754)
